Text mining of the figure suggests these Homo sapiens genes: TRIO, CDH2, RAC1, TIAM1, RHOA, VAV2, PRICKLE1

Caption: The RhoGTPase switch at the cell–cell contact. a Cadherin-11 sequesters Trio to the contact where it is inhibited. Trio activates Rac1 and inhibits RhoA. As Trio is sequestered and inhibited at the contact, Rac1 cannot be activated and the inhibition on RhoA is lifted. It is possible that Cadherin-11 inhibits Trio via the recruitment of the polarity protein Par3. b N-cadherin may be influencing the behaviour of the RhoGTPases through several means. One possibility is that it recruits Par3 to the contact and that in turn inhibits Trio. Secondly N-cadherin leads to the inhibition of the GEF—Tiam1 via its association with nm23. Nm23 binds and inhibits Tiam1 at the contact site. Tiam1 is an activator of Rac1 and its inhibition prevent the activation of Rac1 at the contact site. Interaction with p120-catenin is the determining factor influencing the differential behaviour of the RhoGTPases downstream of E- and N-cadherin. It is likely that p120-catenin is signalling through an as yet unidentified means leading to the activation of RhoA and inhibition of Rac1 at the contact. c The non-canonical Wnt-planar cell polarity pathway is activated by Wnt11 binding to the receptor Frizzled. Dishevelled, Prickle1 and Strabismus are recruited to the receptor at the contact upon a collision. The activation of this pathway results in the activation of RhoA near the contact. Due to the shared component p120-catenin it is possible N-cadherin binding stimulates signalling through the planar cell polarity pathway. d EphA binds EphrinA from the neighbouring cell. This stimulates bidirectional signalling that results in the activation of the GEF—Vav2. Vav2 in turn activates RhoA
Paper: Molecular basis of contact inhibition of locomotion. Alice Roycroft, et al. Cell Mol Life Sci. 2016;73:1119-1130. PMC4761371, F2
Pathway figure: RhoGTPase switch at the cell–cell contact
